N6-Acetyl-L-lysine + 2-Oxo-glutaric acid = 6-Acetamido-2-oxo-hexanoic acid + L-Glutamic acid ( Lysine degradation )

Organism: Homo sapiens
Source: INOH (Pathway Commons 12) MI0029530

Steps:

(1) Transference
Equation: L-Glutamic acid + 6-Acetamido-2-oxo-hexanoic acid <=> 2-Oxo-glutaric acid + N6-Acetyl-L-lysine
Compartment: cell
Enzyme or catalyst: AADAT

Members (1): AADAT